Decreased, mucous leads to Reduced, mucosal defense
Key event relationship 1538, AOP-Wiki
Upstream event: Decreased, mucous
Downstream event: Reduced, mucosal defense

Part of:
- NSAID induced PTGS1 inactivation to gastric ulcer (AOP 227)